Reaction: Glycyl-[peptidyl-carrier protein] (MNXM1133749) + diphosphate (MNXM11) + AMP (MNXM728294) = Peptidyl-carrier protein (MNXM162583) + glycine (MNXM29) + ATP (MNXM3)
Not balanced or not checked.
Compounds:
- Glycyl-[peptidyl-carrier protein] (MNXM1133749; keggC:C22362), C2H4NOS*, charge 0, SMILES [*]SC(=O)CN
- diphosphate (MNXM11; chebi:33019), HO7P2, charge -3, SMILES [H]OP(=O)([O-])OP(=O)([O-])[O-]
- AMP (MNXM728294; chebi:456215), C10H12N5O7P, charge -2, SMILES NC1=NC=NC2=C1N=CN2[C@@H]1O[C@H](COP(=O)([O-])[O-])[C@@H](O)[C@H]1O
- Peptidyl-carrier protein (MNXM162583; keggC:C21097), H4S*, charge 0, SMILES [H]S[*]([H])([H])[H]
- glycine (MNXM29; chebi:57305), C2H5NO2, charge 0, SMILES [NH3+]CC(=O)[O-]
- ATP (MNXM3; chebi:30616), C10H12N5O13P3, charge -4, SMILES NC1=NC=NC2=C1N=CN2[C@@H]1O[C@H](COP(=O)([O-])OP(=O)([O-])OP(=O)([O-])[O-])[C@@H](O)[C@H]1O

The same reaction in each source database:
- KEGG: ATP + Glycine + Peptidyl-carrier protein <=> AMP + Diphosphate + Glycyl-[peptidyl-carrier protein]

Names: glycine:[glycyl-carrier protein] ligase (AMP-forming); glyine--[glycyl-carrier protein] ligase
EC numbers: 6.2.1.66 (glyine--[glycyl-carrier protein] ligase)
Source identifiers: KEGG R12723
MetaNetX MNXR192793
